Reaction: Coenzyme A + Phosphatidylethanolamine <-> Acyl-CoA + 1-Acyl-sn-glycero-3-phosphoethanolamine (SABIO-RK)